Organism: Mycoplasmopsis pulmonis (strain UAB CTIP) (Mycoplasma pulmonis)

Sub-pathway: 5,6,7,8-tetrahydrofolate from 7,8-dihydrofolate
Step 1 of 1: Dihydrofolate reductase, gene folA (MYPU_5370), UniProt Q98Q32, EC 1.5.1.3
  (6S)-5,6,7,8-tetrahydrofolate + NADP(+) = 7,8-dihydrofolate + NADPH + H(+) [RHEA:15009]

Pathway: tetrahydrofolate biosynthesis (cofactor biosynthesis) in Mycoplasmopsis pulmonis (strain UAB CTIP) (Mycoplasma pulmonis).
